CECR2
Organism: Homo sapiens
Identifier: Q9BXF3
Protein name: Chromatin remodeling regulator CECR2

Regulation collected from pathway and interaction resources:
SALL4 (Sal-like protein 4) induces transcription of CECR2 [SIGNOR; PMID 33144328]

Intercellular roles and location: intracellular, receptor